RNF128: pathway-derived functional interactions
Reactome functional interaction network. Organism: Homo sapiens.

RNF128 inhibits (-) and is acted on by [activation, inhibition] FOS, JUN, NFATC1, NFATC2, NFATC3.
RNF128 is functionally linked, without direction, to [same complex, shared input] OTUB1.
RNF128 is functionally linked, without direction, to [same complex] USP8.